S-(Phenylacetothiohydroximoyl)-L-cysteine (cpd17427) in ModelSEED biochemistry

formula C11H14N2O3S, charge 0; SMILES [NH3+][C@@H](CS/C(Cc1ccccc1)=N\O)C(=O)[O-]; InChIKey DPHQZNQYOOCWSR-FWSONLODSA-N

Synonyms: (Z)-1-(L-cystein-S-yl)-N-hydroxy-2-phenylethan-1-imine

KEGG C17237; MetaCyc CPD-7545

Formed in:
- NADPH + O2 + H+ + L-Cysteine + (Z)-Phenylacetaldehyde oxime => 2 H2O + NADP + S-(Phenylacetothiohydroximoyl)-L-cysteine (rxn14259, EC 1.14.-.-)
- 2 NADPH + O2 + L-Cysteine + (Z)-Phenylacetaldehyde oxime => 2 H2O + 2 NADP + S-(Phenylacetothiohydroximoyl)-L-cysteine (rxn23962)
- NADPH + O2 + H+ + L-Cysteine + (E)-Phenylacetaldoxime => 2 H2O + NADP + S-(Phenylacetothiohydroximoyl)-L-cysteine (rxn40413)
- H2O + N-[(S-(Z)-phenylacetohydroximoyl)-L-cysteinyl]glycine <=> Glycine + S-(Phenylacetothiohydroximoyl)-L-cysteine (rxn42261)
Consumed in:
- H2O + S-(Phenylacetothiohydroximoyl)-L-cysteine => NH3 + Pyruvate + H+ + Phenylthioacetohydroximate (rxn14068, EC 4.4.1.-)